EC 2.4.1.309: UDP-Gal:alpha-L-Fuc-1,2-beta-Gal-1,3-alpha-GalNAc-1,3-alpha-GalNAc-diphosphoundecaprenol alpha-1,3-galactosyltransferase

Reaction catalysed:
- alpha-L-Fuc-(1->2)-beta-D-Gal-(1->3)-alpha-D-GalNAc-(1->3)-alpha-D-GalNAc-di-trans,octa-cis-undecaprenyl diphosphate + UDP-alpha-D-galactose = alpha-L-Fuc-(1->2)-[alpha-D-Gal-(1->3)]-beta-D-Gal-(1->3)-alpha-D-GalNAc-(1->3)-alpha-D-GalNAc-di-trans,octa-cis-undecaprenyl diphosphate + UDP + H(+)
Comments:
- The enzyme is involved in the the biosynthesis of the O-polysaccharide repeating unit of the bacterium Escherichia coli serotype O86.
Class: Transferases (EC 2.-.-.-) > Glycosyltransferases (EC 2.4.-.-) > Hexosyltransferases (EC 2.4.1.-)
Rhea reactions: alpha-L-Fuc-(1->2)-beta-D-Gal-(1->3)-alpha-D-GalNAc-(1->3)-alpha-D-GalNAc-di-trans,octa-cis-undecaprenyl diphosphate + UDP-alpha-D-galactose = alpha-L-Fuc-(1->2)-[alpha-D-Gal-(1->3)]-beta-D-Gal-(1->3)-alpha-D-GalNAc-(1->3)-alpha-D-GalNAc-di-trans,octa-cis-undecaprenyl diphosphate + UDP + H(+) (RHEA:36775)
Cofactors recorded on its proteins: Mn(2+) (1)
Pathways recorded on its proteins:
- Bacterial outer membrane biogenesis; LPS O-antigen biosynthesis (1)

Swiss-Prot proteins (1 in 1 organisms):
- Escherichia coli: wbnI (Q5JBG6)
